Human-FN1-GDNF-enteric neural crest migration
Organism: Homo sapiens
Type: Gene Ontology causal activity model
Gene products: FN1, GFAP

Activities:
1. activity of FN1 [direct assay: PMID 26571399]
   occurs in: extracellular matrix [PMID 26571399]
   part of: neural crest cell migration (part of enteric nervous system development; results in movement of migratory enteric neural crest cell) [PMID 26571399]

2. activity of GFAP [direct assay: PMID 26571399]
   part of: neural crest cell migration (part of enteric nervous system development; results in movement of migratory enteric neural crest cell) [PMID 26571399]